Cell proliferation and apoptosis
Molecular Neuropathology of Gliomas. Markus J. Riemenschneider, et al. Int J Mol Sci. 2009 Jan;10(1):184-212. PMC2662467, Figure 6

Core pathways involved in the pathogenesis of gliomas.Note the interrelationships between p53, RB, growth factor receptor, PTEN/PI3K/AKT and RAS signaling on the regulation of cell proliferation and apoptosis. While TP53 mutation, amplification of MDM2/MDM4 or p14ARF deletion/methylation inhibits apoptosis, alterations in p16INK4a, p15INK4b, p18INK4c and p21waf1 disinhibit cell cycle progression at the G1/S-phase checkpoint via cyclin-dependent kinases by phosphorylation of RB1 and release of E2F transcription factors. Amplification, overexpression or mutation of growth factor receptors stimulates cell proliferation and inhibits apoptosis through both the RAS as well as the PI3K/AKT signaling pathway. The RAS signaling pathway can be alternatively activated by mutations in the NF1, the PI3K/AKT signaling pathway by mutations in the PTEN gene and less commonly, the PIK3CA or the PIK3R1 gene.

Text mining of the figure suggests these Homo sapiens genes: PTEN, MDM4, EGFR, PDGFRA, MDM2, RB1, ERBB2, CDK4, CDK6, NF1
